Pathway: tricarboxylic acid cycle
Organism: Koribacter versatilis (strain Ellin345)

Class: Carbohydrate metabolism

Sub-pathway: succinate from succinyl-CoA (ligase route)
Step 1 of 1: Succinate--CoA ligase [ADP-forming] subunit beta, gene sucC (Acid345_3875), UniProt Q1IJS5, EC 6.2.1.5
  succinyl-CoA + ADP + phosphate => succinate + ATP + CoA [RHEA:17661]
  succinyl-CoA + GDP + phosphate => GTP + succinate + CoA [RHEA:22120]
  Cofactors: Mg(2+)
  Function: Succinyl-CoA synthetase functions in the citric acid cycle (TCA), coupling the hydrolysis of succinyl-CoA to the synthesis of either ATP or GTP and thus represents the only step of substrate-level phosphorylation in the TCA. The beta subunit provides nucleotide specificity of the enzyme and binds the substrate succinate, while the binding sites for coenzyme A and phosphate are found in the alpha subunit.
  Evidence for the pathway: by sequence model
